(13E)-labda-7,13-dien-15-yl diphosphate (cpd34384) in ModelSEED biochemistry

formula C20H33O7P2, charge -3, mass 447.424; SMILES CC1=CC[C@H]2C(C)(C)CCC[C@]2(C)[C@H]1CC/C(C)=C/COP(=O)([O-])OP(=O)([O-])[O-]; InChIKey CYXMSAANDYUEKO-ATPOGHATSA-K

Synonyms: (13E)-labda-7,13-dien-15-yl diphosphate(3-); (13E)-labda-7,13-dienyl diphosphate; (2E)-3-methyl-5-[(1S,4aS,8aS)-2,5,5,8a-tetramethyl-1,4,4a,5,6,7,8,8a-octahydronaphthalen-1-yl]pent-2-en-1-yl diphosphate

MetaCyc CPD-15177; ChEBI 63682

Formed in:
- Geranylgeranyl diphosphate => (13E)-labda-7,13-dien-15-yl diphosphate (rxn46018, EC 5.5.1.30)
- geranylgeranyl diphosphate => H+ + (13E)-labda-7,13-dien-15-yl diphosphate (rxn50048)
Consumed in:
- H2O + (13E)-labda-7,13-dien-15-yl diphosphate => PPi + (13E)-Labda-7,13-dien-15-ol (rxn43129)
- (13E)-labda-7,13-dien-15-yl diphosphate => PPi + labda-7,13(16),14-triene (rxn47702, EC 4.2.3.192)